Reaction: ferruginol (MNXM53319) + a reduced flavin (MNXM728238) + O2 (MNXM735438) = an oxidized flavin (MNXM729100) + salviol (MNXM745646) + H2O (WATER)
Not balanced or not checked.
Compounds:
- ferruginol (MNXM53319; chebi:78274), C20H30O, charge 0, SMILES CC(C)C1=C(O)C=C2C(=C1)CC[C@H]1C(C)(C)CCC[C@]21C
- a reduced flavin (MNXM728238; chebi:62787), C12H11N4O2*, charge 0, SMILES [*]N1C2=CC(C)=C(C)C=C2NC2=C1NC(=O)NC2=O
- O2 (MNXM735438; chebi:15379), O2, charge 0, SMILES O=O
- an oxidized flavin (MNXM729100; chebi:60531), C12H8N4O2*, charge -1, SMILES [*]N1C2=CC(C)=C(C)C=C2N=C2C(=O)[N-]C(=O)N=C21
- salviol (MNXM745646; chebi:138944), C20H30O2, charge 0, SMILES CC(C)C1=C(O)C=C2C(=C1)CC[C@H]1C(C)(C)C[C@H](O)C[C@]21C
- H2O (WATER; mnx:WATER), H2O, charge 0, SMILES [H]O[H]

The same reaction in each source database:
- MetaCyc: ferruginol + a reduced [NADPH-hemoprotein reductase] + dioxygen => salviol + an oxidized [NADPH-hemoprotein reductase] + H2O

Names: salviol synthase
EC numbers: 1.14.14.62 (salviol synthase)
Source identifiers: MetaCyc RXN-18882
MetaNetX MNXR164119
